MNXR132023: reaction in the MetaNetX namespace

Reaction: pool = Caspase-3 cleaved
Not balanced or not checked.

The same reaction in each source database:
- SABIO-RK 13408: Caspase-3 cleaved = pool
